Ortholog: t-SNARE domain-containing protein 1
KEGG ortholog K13814
Symbol: TSNARE1

## Functional classification
- KEGG Orthology (KO) > Brite Hierarchies > Protein families: genetic information processing > Membrane trafficking
- Membrane trafficking > SNARE > Syntaxin (Qa) > Stx-Endo

## Genes in model organisms
- Homo sapiens (human): TSNARE1
- Danio rerio (zebrafish): tsnare1
